Reaction: thaliandiol (MNXM13022) + NAD(P) (MNXM137) + H2O (WATER) = NAD(P)H (MNXM162231) + O2 (MNXM735438) + thalianol (MNXM736999)
Not balanced or not checked.
Compounds:
- thaliandiol (MNXM13022; chebi:73157), C30H46O*4, charge 0, SMILES [*]C1C2=C(C([*])C([*])[C@]2(C)[C@H](C)CC/C=C(\C)CCC=C(C)C)[C@@]2(C)CC[C@H](O)C(C)(C)[C@@H]2C1[*]
- NAD(P) (MNXM137; metacycM:NAD-P-OR-NOP), C21H25N7O14P2*, charge -1, SMILES [*]O[C@@H]1[C@H](O)[C@@H](COP(=O)([O-])OP(=O)([O-])OC[C@H]2O[C@@H]([N+]3=CC=CC(C(N)=O)=C3)[C@H](O)[C@@H]2O)O[C@H]1N1C=NC2=C(N)N=CN=C21
- H2O (WATER; mnx:WATER), H2O, charge 0, SMILES [H]O[H]
- NAD(P)H (MNXM162231; metacycM:NADH-P-OR-NOP), C21H26N7O14P2*, charge -2, SMILES [*]O[C@@H]1[C@H](O)[C@@H](COP(=O)([O-])OP(=O)([O-])OC[C@H]2O[C@@H](N3C=CCC(C(N)=O)=C3)[C@H](O)[C@@H]2O)O[C@H]1N1C=NC2=C1N=CN=C2N
- O2 (MNXM735438; chebi:15379), O2, charge 0, SMILES O=O
- thalianol (MNXM736999; chebi:52317), C30H50O, charge 0, SMILES CC(C)=CCC/C(C)=C/CC[C@@H](C)[C@@]1(C)CCC2=C1CC[C@H]1C(C)(C)[C@@H](O)CC[C@]21C

The same reaction in each source database:
- ModelSEED: O2 + Thalianol + NADH-P-OR-NOP = H2O + NAD-P-OR-NOP + Thalian-diols

Names: RXN-9631.c; RXN-9631.r
EC numbers: 1.14.13.-
Source identifiers: ModelSEED rxn25714, ModelSEED rxn25715
MetaNetX MNXR177524
